methyl arachidonylfluorophosphonate
Rattus norvegicus, Comparative Toxicogenomics Database, MeSH C104810

Effects on cell and tissue processes:
- methyl arachidonylfluorophosphonate inhibits the reaction [[APP protein modified form co-treated with Buthionine Sulfoximine] results in increased cell death], in Hippocampus (PMID 24457011)
